Curated model of A. baumannii ATCC 19606 (BioModels MODEL2406250008): Aflatoxin biosynthesis
Organism: Acinetobacter baumannii ATCC 19606 = CIP 70.34 = JCM 6841
1 reaction and 6 genes.

- Acetyl-CoA + ATP + HCO3- => Malonyl-CoA + ADP + Orthophosphate in the cytoplasm. Acetyl-CoA:carbon-dioxide ligase (ADP-forming) (EC 6.4.1.2), encoded by (PROKKA_02610 or PROKKA_01722 or PROKKA_02609 or PROKKA_00534) and (PROKKA_03741 or PROKKA_02609 or PROKKA_03601).

Genes: PROKKA_02610, PROKKA_01722, PROKKA_02609, PROKKA_00534, PROKKA_03741, PROKKA_03601